Relations of Homo sapiens 4-oxobutanoate in Recon X, through Pathway Commons
Pathway Commons derived these pairs by rule from the database's reactions. Any PMIDs belong to those reactions, and may not test the pair.

4-oxobutanoate is produced from 2-oxoglutarate(2-) [PMID 3182820, 7721088, 7851425, 10407778, 16435184]; 4-Aminobutanoate [PMID 7721088, 10407778]; succinate(2-) [PMID 656447, 3190233, 4066712, 7616245, 7814412].
4-oxobutanoate is used to produce 2-oxoglutarate(2-) [PMID 3182820, 7721088, 10407778, 16435184]; 4-Aminobutanoate [PMID 7721088, 10407778]; succinate(2-) [PMID 656447, 3190233, 4066712, 7616245, 7814412, 9683595 and 1 more].
4-oxobutanoate reacts with L-glutamate(1-) [PMID 7721088, 10407778].